Myo19 (MGI:MGI:1913446)
GO-CAM causal activity model. Organism: Mus musculus.

Annotated activities:
- Myo19 has ATP hydrolysis activity [direct assay: PMID 24825904]
- Myo19 acts causally upstream of or within mitochondrion migration along actin filament [sequence orthology: GO_REF:0000008]
- Myo19 acts causally upstream of or within mitocytosis [direct assay: PMID 34048705]
- Myo19 has myosin light chain binding; input Myl9 [physical interaction: PMID 24825904]
- Myo19 has myosin light chain binding; input Myl12b [physical interaction: PMID 24825904]
- Myo19 has plus-end directed microfilament motor activity [direct assay: PMID 24825904]
Other statements:
- Myo19 (located in mitochondrion) [sequence orthology: GO_REF:0000008]